# trans-4-Hydroxycyclohexanecarboxylate
KEGG compound C04404
Also called: trans-4-Hydroxycyclohexane-1-carboxylate

## Properties
  Formula: C7H12O3
  Exact mass: 144.0786
  Mol weight: 144.1684

## Reactions
  trans-4-Hydroxycyclohexanecarboxylate + NAD+ <=> 4-Oxocyclohexanecarboxylate + NADH + H+ (R04307, EC 1.1.1.226)
  Cyclohexane-1-carboxylate + 2 Reduced ferredoxin + Oxygen + 2 H+ <=> trans-4-Hydroxycyclohexanecarboxylate + 2 Oxidized ferredoxin + H2O (R13327, EC 1.14.15.40)

## Pathways
  Benzoate degradation (map00362)
  Microbial metabolism in diverse environments (map01120)

## Cross-references
  PubChem: 7040
  ChEBI: 16817
  3DMET: B00708
  NIKKAJI: J2.638.839B
